# MYOD1 (myogenic differentiation 1)

Organism: Homo sapiens
Source: CollecTRI
Content: signed transcription factor to target gene interactions collected from curated and text-mined resources

Activated targets (39):
- ACACB (acetyl-CoA carboxylase beta): DoRothEA-A, ExTRI, GEREDB, HTRI, TRRUST; PMID 11076940, 12642900
- ACSL5 (acyl-CoA synthetase long chain family member 5): GEREDB; PMID 19218499
- ACTC1 (actin alpha cardiac muscle 1): DoRothEA-A; PMID 2123467, 9571041
- ANK1 (ankyrin 1): Pavlidis2021; PMID 20142475
- ARNT (aryl hydrocarbon receptor nuclear translocator): GEREDB; PMID 9733792
- BRCA1 (BRCA1 DNA repair associated): ExTRI, NTNU curated; PMID 20364308
- BRCA2 (BRCA2 DNA repair associated): ExTRI, NTNU curated; PMID 18765668
- CCND3 (cyclin D3): SIGNOR; PMID 10373569
- CCNE1 (cyclin E1): ExTRI, GEREDB; PMID 10523650, 11570822
- CDKN1A (cyclin dependent kinase inhibitor 1A): ExTRI, GEREDB, NTNU curated, SIGNOR; PMID 10373569, 14749395, 16351709, 17959144, 18211587, 18521215, 25211658
- CDKN1C (cyclin dependent kinase inhibitor 1C): ExTRI, Pavlidis2021; PMID 10523650, 16405903, 18513743, 22740650, 25005473
- DES (desmin): ExTRI, GEREDB, Pavlidis2021, SIGNOR; PMID 17950683, 25653159, 8062833, 8276797, 8382796, 9497371, 9502427
- DLL1 (delta like canonical Notch ligand 1): GEREDB; PMID 10202155, 15300513
- DMD (dystrophin): ExTRI, GEREDB, NTNU curated; PMID 11259421, 1316911, 22727434, 8784808
- E2F1 (E2F transcription factor 1): GEREDB; PMID 11570822
- FST (follistatin): SIGNOR; PMID 15130492
- HBEGF (heparin binding EGF like growth factor): ExTRI, GEREDB, TRRUST; PMID 22641673, 7629148
- IGFBP5 (insulin like growth factor binding protein 5): GEREDB; PMID 16275751
- ITGA7 (integrin subunit alpha 7): SIGNOR; PMID 8798472
- MAFB (MAF bZIP transcription factor B): ExTRI, GEREDB; PMID 10642889, 10721736
- MEF2A (myocyte enhancer factor 2A): ExTRI, GEREDB; PMID 11948187, 14550531, 7852366
- MEF2C (myocyte enhancer factor 2C): GEREDB; PMID 10322110
- MIR206 (microRNA 206): GEREDB; PMID 17030984, 17459947
- MYCL (MYCL proto-oncogene, bHLH transcription factor): GEREDB; PMID 16275751
- MYH7 (myosin heavy chain 7): ExTRI, GEREDB, SIGNOR; PMID 17111365, 1939278
- MYL4 (myosin light chain 4): ExTRI, NTNU curated; PMID 2311584, 7623850
- MYOD1 (myogenic differentiation 1): ExTRI, NTNU curated; PMID 10805738, 11223032, 11751456, 11948187, 12802082, 1310896, 1321827, 1328872, 1581290, 18215268, 19723510, 19723804 and 17 more
- MYOG (myogenin): ExTRI, NTNU curated, SIGNOR; PMID 10548518, 11279181, 11784084, 12101422, 12578986, 12694204, 12782625, 15149596, 15798192, 1581290, 15870273, 16847330 and 18 more
- NEU1 (neuraminidase 1): ExTRI, GEREDB, TFactS; PMID 14597183, 16216242
- NGFR (nerve growth factor receptor): ExTRI, GEREDB; PMID 9588207
- PJA1 (praja ring finger ubiquitin ligase 1): SIGNOR; PMID 28067271
- PLAU (plasminogen activator, urokinase): ExTRI, NTNU curated; PMID 9066006
- PPARGC1A (PPARG coactivator 1 alpha): ExTRI, GEREDB, Pavlidis2021; PMID 16527841, 19553684
- RUNX1 (RUNX family transcription factor 1): GEREDB; PMID 16275751
- SGCA (sarcoglycan alpha): ExTRI, GEREDB, Pavlidis2021; PMID 16797743, 18078839, 19729026, 25091331
- TP73 (tumor protein p73): GEREDB; PMID 16007124, 18513743
- UCP2 (uncoupling protein 2): ExTRI, GEREDB; PMID 18047787
- UCP3 (uncoupling protein 3): ExTRI, GEREDB, NTNU curated; PMID 12843208, 17204145, 17884810, 18047787
- VEGFA (vascular endothelial growth factor A): ExTRI, SIGNOR; PMID 18094043

Repressed targets (7):
- VGLL2 (vestigial like family member 2): GEREDB; PMID 19833199
- MYF5 (myogenic factor 5): ExTRI, GEREDB; PMID 10934019, 11934152, 1330322, 15367664, 22954963, 9776086
- RECK (reversion inducing cysteine rich protein with kazal motifs): GEREDB; PMID 16007210
- SLC2A1 (solute carrier family 2 member 1): ExTRI, GEREDB; PMID 9148896
- CCNB1 (cyclin B1): ExTRI, NTNU curated; PMID 9013546
- FOS (Fos proto-oncogene, AP-1 transcription factor subunit): ExTRI, NTNU curated; PMID 8386804
- SP1 (Sp1 transcription factor): ExTRI, SIGNOR; PMID 10082523, 1662816, 9148896

Targets with no sign in the literature, counted as activated by default (99):
- ABCB1 (ATP binding cassette subfamily B member 1): ExTRI; PMID 20037778, 20980337
- ACHE (acetylcholinesterase (Yt blood group)): ExTRI; PMID 21865157
- ACTA2 (actin alpha 2, smooth muscle): NTNU curated; PMID 19269978
- ACTB (actin beta): ExTRI; PMID 1581290
- ADRA1D (adrenoceptor alpha 1D): ExTRI; PMID 8108406
- AGT (angiotensinogen): ExTRI, NTNU curated; PMID 8220582
- AKT1 (AKT serine/threonine kinase 1): ExTRI; PMID 10973962, 16901893, 21689744
- AKT2 (AKT serine/threonine kinase 2): ExTRI; PMID 11948187
- ANKRD2 (ankyrin repeat domain 2): ExTRI; PMID 22016770
- ATP9A (ATPase phospholipid transporting 9A): ExTRI; PMID 11551968
- ATP9B (ATPase phospholipid transporting 9B): ExTRI; PMID 11551968
- BARX2 (BARX homeobox 2): ExTRI, NTNU curated; PMID 12486129
- BCL2 (BCL2 apoptosis regulator): ExTRI; PMID 20956382
- BCL2L1 (BCL2 like 1): ExTRI; PMID 20956382
- BPIFA4P (BPI fold containing family A member 4, pseudogene): ExTRI; PMID 7629148
- CAND2 (cullin associated and neddylation dissociated 2 (putative)): ExTRI; PMID 22613845
- CCND1 (cyclin D1): ExTRI, NTNU curated; PMID 20940258
- CDH15 (cadherin 15): ExTRI; PMID 20334626
- CDK2 (cyclin dependent kinase 2): ExTRI; PMID 10523650
- CFAP410 (cilia and flagella associated protein 410): ExTRI; PMID 17273866
- CHRNG (cholinergic receptor nicotinic gamma subunit): ExTRI; PMID 1657903
- CKM (creatine kinase, M-type): ExTRI; PMID 1313772, 17487425, 18211587, 8262151, 9001211, 9016574, 9235903, 9690516
- CKMT2 (creatine kinase, mitochondrial 2): ExTRI; PMID 20053730
- CORO1C (coronin 1C): ExTRI; PMID 19651142
- CTSB (cathepsin B): ExTRI; PMID 12553720
- DDX5 (DEAD-box helicase 5): ExTRI; PMID 19723804
- DHX9 (DExH-box helicase 9): ExTRI; PMID 19723804
- DKK4 (dickkopf Wnt signaling pathway inhibitor 4): ExTRI; PMID 16077958
- DLD (dihydrolipoamide dehydrogenase): ExTRI; PMID 20956524
- DNASE1 (deoxyribonuclease 1): ExTRI; PMID 14521912
- DUSP1 (dual specificity phosphatase 1): ExTRI; PMID 20371627
- EHMT2 (euchromatic histone lysine methyltransferase 2): ExTRI; PMID 22771996
- EYA2 (EYA transcriptional coactivator and phosphatase 2): ExTRI; PMID 21078671
- FASTK (Fas activated serine/threonine kinase): ExTRI; PMID 8127707
- FGF1 (fibroblast growth factor 1): ExTRI; PMID 16672693
- FGF4 (fibroblast growth factor 4): ExTRI; PMID 10985858
- FLT3LG (fms related receptor tyrosine kinase 3 ligand): ExTRI; PMID 20053730
- FSD1 (fibronectin type III and SPRY domain containing 1): ExTRI; PMID 15951802
- G6PC2 (glucose-6-phosphatase catalytic subunit 2): ExTRI; PMID 20053773
- GABRB3 (gamma-aminobutyric acid type A receptor subunit beta3): ExTRI; PMID 16260616
- HLA-E (major histocompatibility complex, class I, E): ExTRI; PMID 1324916
- HRH3 (histamine receptor H3): ExTRI; PMID 17043109
- IGKV2D-26 (immunoglobulin kappa variable 2D-26): ExTRI; PMID 7629148
- INPP5K (inositol polyphosphate-5-phosphatase K): GEREDB; PMID 20336382
- INPPL1 (inositol polyphosphate phosphatase like 1): ExTRI; PMID 21935613
- INS (insulin): ExTRI; PMID 8552091
- IRS1 (insulin receptor substrate 1): ExTRI; PMID 20139895
- JUN (Jun proto-oncogene, AP-1 transcription factor subunit): ExTRI; PMID 1313772
- KAT2B (lysine acetyltransferase 2B): ExTRI; PMID 19522704
- MAF (MAF bZIP transcription factor): ExTRI; PMID 14521912
- MAPK1 (mitogen-activated protein kinase 1): ExTRI; PMID 10805738, 9988769
- MAPK12 (mitogen-activated protein kinase 12): ExTRI; PMID 20026657
- MAPK14 (mitogen-activated protein kinase 14): ExTRI; PMID 10805738
- MLC1 (modulator of VRAC current 1): ExTRI; PMID 20053773
- MOS (MOS proto-oncogene, serine/threonine kinase): ExTRI; PMID 9804168
- MSTN (myostatin): ExTRI; PMID 12242286, 15192448, 17879064, 24550007
- MUSK (muscle associated receptor tyrosine kinase): ExTRI; PMID 15964791
- MUSTN1 (musculoskeletal, embryonic nuclear protein 1): ExTRI; PMID 23506283
- MVP (major vault protein): ExTRI; PMID 24173679
- MYF6 (myogenic factor 6): ExTRI; PMID 7852366, 9186058
- MYH13 (myosin heavy chain 13): ExTRI; PMID 17111365
- MYH7B (myosin heavy chain 7B): ExTRI, NTNU curated; PMID 22638570
- MYL2 (myosin light chain 2): ExTRI; PMID 1581290, 8589760
- MYOCD (myocardin): ExTRI; PMID 17940050
- NF1 (neurofibromin 1): ExTRI; PMID 12234688
- NOTCH3 (notch receptor 3): ExTRI; PMID 20960513
- NPTX1 (neuronal pentraxin 1): ExTRI; PMID 12167713
- P2RY4 (pyrimidinergic receptor P2Y4): ExTRI; PMID 16652159
- PAX7 (paired box 7): ExTRI; PMID 21321994
- PHB2 (prohibitin 2): ExTRI; PMID 15173318
- PIK3C3 (phosphatidylinositol 3-kinase catalytic subunit type 3): ExTRI; PMID 16901893
- PIK3R1 (phosphoinositide-3-kinase regulatory subunit 1): ExTRI; PMID 10973962
- PRKACA (protein kinase cAMP-activated catalytic subunit alpha): ExTRI; PMID 8387507
- PSEN1 (presenilin 1): ExTRI; PMID 19920078
- PSMD4 (proteasome 26S subunit ubiquitin receptor, non-ATPase 4): ExTRI; PMID 9235903
- PVR (PVR cell adhesion molecule): ExTRI; PMID 20956524
- PYCARD (PYD and CARD domain containing): ExTRI; PMID 20053773
- RANBP17 (RAN binding protein 17): ExTRI; PMID 20503194
- RANBP2 (RAN binding protein 2): ExTRI; PMID 9751114
- RB1 (RB transcriptional corepressor 1): ExTRI, GEREDB, Pavlidis2021, SIGNOR; PMID 10373569, 10601020, 10801445, 12665587, 16936743, 20053773, 7970718
- RBM38 (RNA binding motif protein 38): GEREDB; PMID 20338237
- RRAD (RRAD, Ras related glycolysis inhibitor and calcium channel regulator): ExTRI; PMID 16221735
- S100A8 (S100 calcium binding protein A8): ExTRI; PMID 19723804
- SELENOW (selenoprotein W): ExTRI; PMID 20956524
- SFMBT1 (Scm like with four mbt domains 1): ExTRI; PMID 23349461
- SGCG (sarcoglycan gamma): GEREDB; PMID 11179961
- SIX1 (SIX homeobox 1): ExTRI; PMID 23840772
- SLC2A4 (solute carrier family 2 member 4): ExTRI, NTNU curated; PMID 11718554, 18326493
- SLC6A6 (solute carrier family 6 member 6): ExTRI; PMID 16318624
- SLC9A2 (solute carrier family 9 member A2): TRRUST; PMID 11254504
- SMARCA1 (SNF2 related chromatin remodeling ATPase 1): ExTRI; PMID 17043109
- SMARCA4 (SWI/SNF related BAF chromatin remodeling complex subunit ATPase 4): ExTRI; PMID 17043109, 17194702
- SNW1 (SNW domain containing 1): ExTRI; PMID 20336382
- SP7 (Sp7 transcription factor): ExTRI; PMID 18372333
- STAB1 (stabilin 1): ExTRI; PMID 18489770
- TCAP (titin-cap): ExTRI; PMID 21305318
- TOE1 (target of EGR1, exonuclease): ExTRI; PMID 20956524
- TP53BP1 (tumor protein p53 binding protein 1): ExTRI; PMID 10835425, 9448005
- TRIM72 (tripartite motif containing 72): ExTRI, GEREDB; PMID 20139895, 20399744
